A biochemical reaction

[Equation]
2',3'-Cyclic GMP + H2O <=> Guanosine 3'-phosphate

[Compounds]
- H2O (C00001, H2O)
- Guanosine 3'-phosphate (C06193, C10H14N5O8P)
- 2',3'-Cyclic GMP (C06194, C10H12N5O7P)

[Substrate-product pairs]
- Guanosine 3'-phosphate / 2',3'-Cyclic GMP (RC00296)

[Pathways]
- Purine metabolism (map00230)
- Metabolic pathways (map01100)

This reaction is 2',3'-cyclic GMP 3'-nucleotidohydrolase.
KEGG reaction R05135

[Enzymes]
- 2',3'-cyclic-nucleotide 2'-phosphodiesterase (EC 3.1.4.16)

[Orthologs]
- 2',3'-cyclic-nucleotide 2'-phosphodiesterase / 3'-nucleotidase (cpdB, K01119): E. coli cpdB
- 2',3'-cyclic-nucleotide 2'-phosphodiesterase / 3'-nucleotidase / 5'-nucleotidase (yfkN, K08693)
- 2',3'-cyclic-nucleotide 2'-phosphodiesterase (ymdB, K09769)
- 2',3'-cyclic-nucleotide 2'-phosphodiesterase / phosphoenolpyruvate phosphatase (K24670)

[Cross-references]
- RHEA: 27861
